Methanol utilization pathway
Genome-scale metabolic reconstruction and in silico analysis of methylotrophic yeast Pichia pastoris for strain improvement. Bevan KS Chung, et al. Microb Cell Fact. 2010;9:50-50. PMC2908565, F3

Methanol utilization pathway. Reactions unique to P. pastoris are highlighted in blue. Metabolites such as water, protons, phosphate are omitted (see Additional file for abbreviation and reaction details).
